methyl ketone biosynthesis (engineered) (MetaCyc pathway)

19 reactions in ModelSEED biochemistry, ordered through shared intermediates.

1. O2 + strcoa => H2O2 + (2E)-Octadecenoyl-CoA
  acyl-CoA oxidase, rxn09475; EC 1.3.3.6
2. O2 + Palmitoyl-CoA => H2O2 + (2E)-Hexadecenoyl-CoA
  acyl-CoA oxidase, rxn09476; EC 1.3.3.6
3. O2 + Myristoyl-CoA => H2O2 + (2E)-Tetradecenoyl-CoA
  acyl-CoA oxidase, rxn09477; EC 1.3.3.6
4. O2 + Lauroyl-CoA => H2O2 + (2E)-Dodecenoyl-CoA
  acyl-CoA oxidase, rxn09478; EC 1.3.3.6
5. O2 + Decanoyl-CoA => H2O2 + (2E)-Decenoyl-CoA
  acyl-CoA oxidase, rxn09479; EC 1.3.3.6
6. NAD + L-3-HYDROXYACYL-COA <=> NADH + H+ + 3-KETOACYL-COA
  LCHAD, rxn16867; EC 1.1.1.211, 1.1.1.35
7. H2O + 3-KETOACYL-COA <=> CoA + H+ + 3-Oxo acid
  RXN-13247.c, rxn23505; EC 3.1.2.-
8. H+ + 3-Oxo acid <=> CO2 + Methylketones
  RXN-13248.c, rxn23506; EC 4.1.1.-
9. O2 + Octanoyl-CoA => H2O2 + (2E)-Octenoyl-CoA
  RXN-12669.c, rxn19050; EC 1.3.3.6
10. ATP + CoA + Carboxylates <=> PPi + AMP + H+ + ACYL-COA
  butyryl-coenzyme A synthetase, rxn19245; EC 6.2.1.2
11. L-3-HYDROXYACYL-COA <=> H2O + TRANS-D2-ENOYL-COA
  long-chain enoyl coenzyme A hydratase, rxn19657; EC 4.2.1.150, 4.2.1.17, 4.2.1.74
12. O2 + Saturated-Fatty-Acyl-CoA <=> H2O2 + TRANS-D2-ENOYL-COA
  RXN-11026.c, rxn21320; EC 1.3.3.6
13. O2 + Butyryl-CoA => H2O2 + Crotonyl-CoA
  acyl-CoA oxidase, rxn31221; EC 1.3.3.6
14. O2 + Hexanoyl-CoA => H2O2 + (2E)-Hexenoyl-CoA
  acyl-CoA oxidase, rxn31260; EC 1.3.3.6
15. O2 + Behenoyl-CoA => H2O2 + (2E)-docosenoyl-CoA
  acyl-CoA oxidase, rxn35686; EC 1.3.3.6
16. O2 + Lignoceroyl-CoA => H2O2 + (2E)-lignocerenoyl-CoA
  acyl-CoA oxidase, rxn35687; EC 1.3.3.6
17. O2 + Icosanoyl-CoA => H2O2 + (2E)-arachidoenoyl-CoA
  acyl-CoA oxidase, rxn35688; EC 1.3.3.6
18. O2 + cerotoyl-CoA => H2O2 + (2E)-cerotenoyl-CoA
  acyl-CoA oxidase, rxn35689; EC 1.3.3.6
19. ATP + CoA + Fatty-Acids <=> PPi + AMP + H+ + ACYL-COA
  unnamed reaction, rxn44617

Classes: Generation of Precursor Metabolite and Energy